glyoxal + L-cysteinyl-[protein] = S-(1-hydroxy-2-oxoethyl)-L-cysteinyl-[protein]
Rhea reaction RHEA:57208

Left side:
- glyoxal: CHEBI:34779; formula C2H2O2, charge 0; SMILES O=CC=O
- L-cysteinyl-[protein]: GENERIC:10131; reactive part L-cysteine residue (CHEBI:29950)
Right side:
- S-(1-hydroxy-2-oxoethyl)-L-cysteinyl-[protein]: GENERIC:14846; reactive part S-(1-hydroxy-2-oxoethyl)-L-cysteine residue (CHEBI:141555)
Reaction SMILES (left to right): [H]C(=O)C([H])=O.*N[C@@H](CS)C(*)=O>>*N[C@@H](CSC(O)C([H])=O)C(*)=O
Status: approved, chemically balanced.
Comment: This reaction can occur spontaneously.

Literature: PMID:20963454, PMID:23334546, PMID:25416785, PMID:29231845, PMID:18533367
